Amino acids and related molecules in Streptomyces coelicolor A3(2)
Subsystem of Sco-GEM, a genome-scale metabolic model of Streptomyces coelicolor A3(2). It holds 2 reactions and 2 genes.
The model file names no subsystems; reactions are grouped by the subsystem or pathway that their identifiers have in BiGG, VMH, KEGG or MetaCyc, so a group may be only a fragment of its pathway.

reaction | equation | compartment | EC | gene rule | PMID
3-hydroxyisobutyrate dehydrogenase | (S)-3-Hydroxyisobutyrate + Nicotinamide adenine dinucleotide <-> H+ + (S)-Methylmalonate semialdehyde + Nicotinamide adenine dinucleotide - reduced | cytoplasm | 1.1.1.31 | SCM1.40c [SCO0907] | -
isoleucine dehydrogenase (NAD, irreversible) | H2O + L-Isoleucine + Nicotinamide adenine dinucleotide <-> (S)-3-Methyl-2-oxopentanoate + H+ + Nicotinamide adenine dinucleotide - reduced + Ammonium | cytoplasm | 1.4.1.9 | SCO4089 | -

Genes: SCM1.40c, SCO4089